Pathway: protein ubiquitination
Organism: Microsporum canis (Arthroderma otae)

Class: Protein modification

Member: E3 ubiquitin ligase complex SCF subunit sconC, gene sconC, UniProt Q8TGW7
  Function: Essential component of the SCF (SKP1-CUL1-F-box protein) E3 ubiquitin ligase complexes, which mediate the ubiquitination and subsequent proteasomal degradation of target proteins (By similarity). Controls sulfur metabolite repression, probably by mediating the inactivation or degradation of the metR transcription factor.
